EC 2.1.1.127: [ribulose-bisphosphate carboxylase]-lysine N-methyltransferase

Reaction catalysed:
- L-lysyl-[ribulose-1,5-bisphosphate carboxylase] + 3 S-adenosyl-L-methionine = N(6),N(6),N(6)-trimethyl-L-lysyl-[ribulose-1,5-bisphosphate carboxylase] + 3 S-adenosyl-L-homocysteine + 3 H(+)
Other names: ribulose-bisphosphate-carboxylase/oxygenase N-methyltransferase; RuBisCO LSMT; RuBisCO methyltransferase
Comments:
- The enzyme catalyzes three successive methylations of Lys-14 in the large subunits of hexadecameric higher plant ribulose-bisphosphate-carboxylase (EC 4.1.1.39).
- Only the three methylated form is observed.
- The enzyme from pea (Pisum sativum) also three-methylates a specific lysine in the chloroplastic isoforms of fructose-bisphosphate aldolase (EC 4.1.2.13).
Class: Transferases (EC 2.-.-.-) > Transferring one-carbon groups (EC 2.1.-.-) > Methyltransferases (EC 2.1.1.-)
Rhea reactions: L-lysyl-[ribulose-1,5-bisphosphate carboxylase] + 3 S-adenosyl-L-methionine = N(6),N(6),N(6)-trimethyl-L-lysyl-[ribulose-1,5-bisphosphate carboxylase] + 3 S-adenosyl-L-homocysteine + 3 H(+) (RHEA:50996)

Swiss-Prot proteins (2 in 2 organisms):
- Nicotiana tabacum (Common tobacco): RBCMT (P94026)
- Pisum sativum (Garden pea) (Lathyrus oleraceus): RBCMT (Q43088)
